# mmu-miR-879-5p

Organism: Mus musculus
Source: miRTarBase
Content: experimentally tested microRNA to target interactions; genes are those of the organism named

Weak evidence from HITS-CLIP, PMID 21258322 (2):
- Sec14l3 (SEC14-like lipid binding 3)
- Trak1 (trafficking protein, kinesin binding 1)

Weak evidence from HITS-CLIP, PMID 23142080 (1):
- Pax2 (paired box 2)

Weak evidence from HITS-CLIP, PMID 25083871 (1):
Foxk2
